2,3-hexanedione
Rattus norvegicus, Comparative Toxicogenomics Database, MeSH C043231

Interactions in context:
- [AKR1B8 protein co-treated with NADP] affects the reduction of 2,3-hexanedione (PMID 18845131)
